Organism: Homo sapiens
Assembly: Heterotetramer

Components:
1. C2 processed chain (Complement C2, UniProt P06681-PRO_0000027612), 1 copy
2. C4A processed chain (Complement C4-A, UniProt P0C0L4-PRO_0000005966), 1 copy
3. C4A processed chain (Complement C4-A, UniProt P0C0L4-PRO_0000005970), 1 copy
4. C4A processed chain (Complement C4-A, UniProt P0C0L4-PRO_0000005972), 1 copy

Disease: Immunodeficiency due to an early component of complement deficiency [MONDO:0015699]: a primary immunodeficiency due to a deficiency in either complement components C1q, C1r, C1s, C2 or C4 characterized by increased susceptibility to bacterial infections, particularly with encapsulated bacteria, and increased risk for autoimmune disease. Most commonly, these include systemic lupus erythematosus (SLE), SLE-like disease, Henoch-Schonlein purpura, polymyositis and arthralgia. Disease severity is variable and dependent on the complement affected.; Age-related macular degeneration [EFO:0001365]: age-related loss of vision in the central portion of the retina (macula), secondary to retinal degeneration.; Systemic lupus erythematosus [MONDO:0007915]: an autoimmune multi-organ disease typically associated with vasculopathy and autoantibody production. Most patients have antinuclear antibodies (ANA). The presence of anti-dsDNA or anti-Smith antibodies are highly-specific.
EC: 3.4.21.43
Evidence: biological system reconstruction evidence based on inference from background scientific knowledge used in manual assertion (ECO:0005547)
References: PMID 19783065, PMID 2898251, PMID 19302245, PMID 12440962, PMID 6906228, PMID 26489954, PMID 12878586

Complex: Classical and lectin pathway C3 convertase complex C4b2a-A
Complex Portal accession: CPX-5675
Also called: Classical and lectin pathway C3 convertase complex C4b2b; Classical and lectin pathway C3 convertase complex C4bC2b-A; Classical and lectin pathway C3 convertase complex C4b2b-A; Classical and lectin pathway C3 convertase complex C4bC2b; Classical and lectin pathway C3 convertase complex C4bC2a

A serine-type endopeptidase complex of the lectin and classical pathway of complement activation of the innate immune system. Cleaves Complement C3 precurser (P01024) into anaphylatoxin C3A (P01024-PRO_0000005910) and nascent convertase core-component C3b (CPX-973). Components are cleaved by the C1s component of Complement C1 complex (CPX-1920) of the classical pathway or lectins of the lectin pathway. Binds to pathogen cells via its reactive thioester moiety. Can also act as C5 convertase by cleaving Complement C5 precurser (P01031) into anaphylatoxin C5A (P01031-PRO_0000005988) and C5b (P01031-PRO_0000005985, P01031-PRO_0000005989) but with low efficiency. Acts as an opsonin and interacts with glycoproteins and carbohydrates on pathogenic or apoptotic target cell surfaces through its reactive thioester moiety. Opsonization of target cells leads to enhanced phagocytosis, lysis of target cells via membrane attack complex (CPX-6159) assembly, clearance of antibody-antigen complexes and up-regulation of the adaptive response.

Properties: Complement precursor C4-A (P0C0L4) is cleaved by the C1s component of Complement C1 (CPX-1920) or MASP2 (O00187) of lectin complexes into the anaphylatoxin C4a (P0C0L4-PRO_0000005969) and the alpha, beta and gamma chains that form subunit C4b. C4b rapidly attaches to the pathogen surface via a reactive thioester bond. Complement precursor C2 (P06681) then binds to the C4b fragment and is also cleaved by C1s or MASP2 to form the C3 convertase.

Gene Ontology: serine-type endopeptidase activity (GO:0004252); complement activation (GO:0006956); extrinsic component of plasma membrane (GO:0019897); positive regulation of immune response (GO:0050778); positive regulation of opsonization (GO:1903028); classical-complement-pathway C3/C5 convertase complex (GO:0005601)